Isoniazid Drug Metabolism (SMP0130678, PW132346)

Organism: Homo sapiens
Category: Metabolite Pathway / Metabolic

Proteins:
Solute carrier organic anion transporter family member 1B1 (SLCO1B1, Q9Y6L6)

Compounds and other labels in the diagram:
Isoniazid; Liver

Summary:
Isoniazid is a drug that is not metabolized by the human body as determined by current research and biotransformer analysis. Isoniazid passes through the liver and is then excreted from the body mainly through the kidney.

References:
PMID 29126136, PMID 10358072, PMID 10601278, PMID 10644574